EC 3.1.1.8: cholinesterase (BRENDA) (part 22 of 26)
Reaction: an acylcholine + H2O = choline + a carboxylate

Variants (continued):
- D70G (catalytic activity similar to wild-type enzyme); Homo sapiens [Masson 2002]
- D70G (naturally occuring mutation in exon 2); Homo sapiens [Mikami 2008]
- D70G (site-directed mutagenesis, peripheral site mutant, altered kinetics compared to the wild-type enzyme and no substrate activation, overview); Homo sapiens [Masson 2007]
- D70G (the mutant is more sensitive to aryl phenothiazine carbamate inhibitors and deactivation, i.e. 4-biphenyl phenothiazine carbamate, compared to the wild-type enzyme); Homo sapiens [Darvesh 2008]
- D70G/Y332A (catalytic activity similar to wild-type enzyme); Homo sapiens [Masson 2002]
- D79G (increased Km); Homo sapiens [Masson 2004a]
- E197D (moderately reduced substrate activation); Homo sapiens [Masson 2001]
- E197G (strongly reduced substrate activation); Homo sapiens [Masson 2001]
- E197Q (mutant enzyme retains activity at pH 5 under conditions of excess substrate similar to the wild-type enzyme); Homo sapiens [Masson 2003]
- E197Q (strongly reduced substrate activation); Homo sapiens [Masson 2001]
- E255D (naturally occuring mutation in exon 2); Homo sapiens [Mikami 2008]
- E497V/A539T (J-variant); Homo sapiens [Altamirano 2000]
- E797V (catalytic activity similar to wild-type enzyme); Homo sapiens [Altamirano 2000]
- F329A (the mutant is more sensitive to aryl phenothiazine carbamate inhibitors and deactivation, i.e. 4-biphenyl phenothiazine carbamate, compared to the wild-type enzyme); Homo sapiens [Darvesh 2008]
- F398I (site-directed mutagenesis, altered structure compared to wild-type enzyme); Bos taurus [Dafferner 2017]
- G115D (naturally occuring mutation in exon 2); Homo sapiens [Mikami 2008]
- G117H (site-directed mutagenesis, the mutant shows reduced reaction velocity); Homo sapiens [Masson 2008]
- G117H (the mutation leads to the creation of organophosphylate hydrolase activity); Homo sapiens [Nachon 2011]
- G117H/A199E (the mutation leads to hysteresis with benzoylthiocholine); Homo sapiens [Masson 2012]
- G117H/E197Q (the double mutant does not age after phosphonylation with soman); Homo sapiens [Masson 2008]
- G117H/P285L/F398I (site-directed mutagenesis, altered structure compared to wild-type enzyme); Bos taurus [Dafferner 2017]
- G117S (site-directed mutagenesis, altered structure compared to wild-type enzyme); Bos taurus [Dafferner 2017]
- G117S/F398I (site-directed mutagenesis, altered structure compared to wild-type enzyme); Bos taurus [Dafferner 2017]
- G117S/P285L (site-directed mutagenesis, altered structure compared to wild-type enzyme); Bos taurus [Dafferner 2017]
- G117S/P285L/F398I (site-directed mutagenesis, altered structure compared to wild-type enzyme); Bos taurus [Dafferner 2017]
- G135D (unstable variant BChE115D); Homo sapiens [Primo-Parmo 1997]
- G328G (retained substrate activation); Homo sapiens [Masson 2001]
- G333C (naturally occuring mutation, the mutant shows about 80% decreases enzyme activity compared to the wild-type enzyme); Homo sapiens [Mikami 2008]
- G390V (naturally occuring mutation in exon 2); Homo sapiens [Mikami 2008]
- K12R (naturally occuring mutation in exon 2); Homo sapiens [Mikami 2008]
- K339M (retained substrate activation); Homo sapiens [Masson 2001]
- L286W (mutant enzyme retains activity at pH 5 under conditions of excess substrate similar to the wild-type enzyme); Homo sapiens [Masson 2003]
- N83A (loss of substrate activation); Homo sapiens [Masson 2001]
- N83Q (loss of substrate activation); Homo sapiens [Masson 2001]
- P285L (site-directed mutagenesis, altered structure compared to wild-type enzyme); Bos taurus [Dafferner 2017]
- P285L/F398I (site-directed mutagenesis, altered structure compared to wild-type enzyme); Bos taurus [Dafferner 2017]
- Q119Y (altered Ki for E2020); Homo sapiens [Saxena 2003]
- Q119Y/V288F/A328Y (altered Ki for E2020); Homo sapiens [Saxena 2003]
- R286L (Km values similar to wild-type enzyme); Rattus norvegicus [Boeck 2002]
- R470W (naturally occuring mutation in exon 2); Homo sapiens [Mikami 2008]
- S198C (site-directed mutagenesis, inactive catalytic site mutant); Homo sapiens [Masson 2007]
- S198D (site-directed mutagenesis, inactive catalytic site mutant); Homo sapiens [Masson 2007]
- T234M (naturally occuring mutation in exon 2); Homo sapiens [Mikami 2008]
- V288F (Ki for E2020 similar to wild-type enzyme); Homo sapiens [Saxena 2003]
- V288W (mutant enzyme retains activity at pH 5 under conditions of excess substrate similar to the wild-type enzyme); Homo sapiens [Masson 2003]
- V294M (naturally occuring mutation in exon 2); Homo sapiens [Mikami 2008]
- W430A (retained substrate activation, strongly reduced affinity for tetramethylammonium, bimolecular rate constant for reaction with diisopropyl fluorophosphate is reduced 10000fold); Homo sapiens [Masson 2001]
- W82A (altered Ki for E2020); Homo sapiens [Saxena 2003]
- W82A (apparent substrate activation at butytylthiocholine concentrations greater than 2 mM); Homo sapiens [Masson 2001]
- Y332A (catalytic activity similar to wild-type enzyme); Homo sapiens [Masson 2002]
- Y332A (increased Km); Homo sapiens [Sun 2002]
- Y332A (mutant enzyme retains activity at pH 5 under conditions of excess substrate similar to the wild-type enzyme); Homo sapiens [Masson 2003]
- Y332A (the mutant is more sensitive to aryl phenothiazine carbamate inhibitors and deactivation, i.e. 4-biphenyl phenothiazine carbamate, compared to the wild-type enzyme); Homo sapiens [Darvesh 2008]

Subunits:
- BChE corresponds to type T subunits and can be functionally anchored by ColQ and PRiMA; Homo sapiens [Massoulie 2008]
- BChE trypsin peptide mapping; Bos taurus [Dafferner 2017]
- butyrylcholinesterase consists of a catalytic domain of approximately 500 residues, followed by C-terminal tail t peptide, the t peptide plays an important role in the biosynthesis of cholinesterases, particularly their folding and export; Homo sapiens [Liang 2009]
- dimeric form of the enzyme; Gallus gallus [Treskatis 1992]
- four active sites per tetramer in atypical and usual enzyme; Homo sapiens [Lockridge 1978]
- multiple molecular forms; Homo sapiens [Brown 1981]
- pepsin peptide mapping of VX-inhibited butyrylcholinesterase using liquid chromatography coupled to tandem mass spectrometry; Homo sapiens [Lee 2018]
- peptide mapping; Homo sapiens [Li 2008]
- the enzyme possesses a characteristic C-terminal tail t peptide, which is not required for BChE cholinesterase activity, overview; Homo sapiens [Liang 2009]
- x * 85000, SDS-PAGE; Homo sapiens [Mehrani 2004]
- x * 85000, recombinant enzyme, SDS-PAGE; Homo sapiens [Pope 2015]
- dimer (2 * 95000, SDS-PAGE); Equus caballus [Wierdl 2000]
- homotetramer; Homo sapiens [Trovaslet 2013]
- homotetramer (no polyproline peptides are included in BoBChE tetramers, unlike the human enzyme. BoBChE tetramers use a large polyproline-rich protein to organize subunits into a tetramer and the low concentration of BoBChE in serum is explained by limited quantities of an unidentified polyproline-rich protein); Bos taurus [Dafferner 2017]
- homotrimer (3 * 52000); Diopatra neapolitana [Mennillo 2017]
- monomer (1 * 59100, SDS-PAGE, monomeric butyrylcholinesterase II); Oryctolagus cuniculus [Rush 1980]
- monomer (1 * 61700, SDS-PAGE, monomeric butyrylcholinesterase I); Oryctolagus cuniculus [Rush 1980]
- monomer (1 * 74000, SDS-PAGE); Platyrrhini [Bhanumathy 1998]
- monomer (1 * 84000, SDS-PAGE, monomeric form); Columba livia, Alectoris rufa [Khattab 1993]
- monomer (BChE tetrameric forms are much longer-lived than monomers); Homo sapiens [Gao 2008]
- monomer (in colon and kidney); Homo sapiens [Montenegro 2008]
- monomer (recombinant wild-type enzyme); Homo sapiens [Masson 2007]
- oligomer (BChE forms monomers, dimers and tetramers); Homo sapiens [Liang 2009]
- tetramer; Homo sapiens [Montenegro 2008]
- tetramer (3 types of tetrameres: 1. ChE-I which contains only butyrylcholinesterase, ChE-II which contains acetyl cholinesterase and butyrylcholinesterase and ChE-III which contains only acetylcholinesterase); Homo sapiens [Garcia-Ayllon 2001]
- tetramer (4 * 77300, SDS-PAGE); Equus caballus [Main 1972]
- tetramer (4 * 85000, SDS-PAGE); Homo sapiens, Sus scrofa [Saxena 2008, Saxena 2018]
- tetramer (4 * 85000, determination of structural basis for tetramer formation, overview); Homo sapiens [Ngamelue 2007]
- tetramer (BChE tetrameric forms are much longer-lived than monomers); Homo sapiens [Gao 2008]
- tetramer (in the presence of poly-L-proline); Homo sapiens [Altamirano 2000]
- tetramer (native plasma-derived HuBChE tetramer has a nonreducible dimer band at 170 kDa and a monomer band at 85 kDa for 574 amino acids (68419 Da) plus 9 glycans per subunit); Homo sapiens [Lockridge 2018]
- tetramer (native wild-type enzyme); Homo sapiens [Masson 2007]
- tetramer (non-denaturing PAGE); Homo sapiens [Weingand-Ziade 2001]
- tetramer (nonreducing PAGE); Rattus norvegicus [Yildiz 2004]
- tetramer (tetramerization of BChE can be induced by a peptide corresponding to the PRAD of ColQ or by synthetic polyproline); Homo sapiens [Massoulie 2008]

Molecular weight:
- 104000 Da (yolk and liver cholinesterase 2, gel filtration); Gallus gallus [Saeed 1980]
- 150000 Da (the enzyme activity of S9 from Diopatra neapolitana incubated with PTChI reveals a main reactive band of about 150 kDa and a minor faint band of about 52 kDa, native PAGE); Diopatra neapolitana [Mennillo 2017]
- 200000 Da (glycosylated protein, SDS-PAGE); Equus caballus [Wierdl 2000]
- 280000 Da (gel filtration); Homo sapiens [Brown 1981]
- 290000 Da (gel filtration); Ovis aries [Cokugras 1993]
- 315000 Da (gel filtration); Equus caballus [Main 1972]
- 340000 Da; Homo sapiens [Ngamelue 2007]
- 340000 Da (PAGE, tetrameric form); Columba livia, Alectoris rufa [Khattab 1993]
- 340000 Da (about, native PAGE); Homo sapiens [Saxena 2008]
- 340000 Da (native PAGE); Sus scrofa [Saxena 2018]
- 340000 Da (non-denaturing PAGE); Homo sapiens [Weingand-Ziade 2001]
- 342000-353000 Da (analytical ultracentrifugation); Sus scrofa [Saxena 2018]
- 366000 Da (ultracentrifugation, density gradient); Homo sapiens [Brown 1981]
- 370000 Da (sedimentation equilibrium); Sus scrofa [Brown 1981]
- 440000 Da (sedimentation equilibrium); Equus caballus [Lee 1973]
- 440000 Da (yolk and liver cholinesterase 1, blood plasma cholinesterase, gel filtration); Gallus gallus [Saeed 1980]
- 59000 Da (gel filtration); Pseudomonas aeruginosa [Nagasawa 1976]
- 59100 Da (1 * 59100, SDS-PAGE, monomeric butyrylcholinesterase II); Oryctolagus cuniculus [Rush 1980]
- 61700 Da (1 * 61700, SDS-PAGE, monomeric butyrylcholinesterase I); Oryctolagus cuniculus [Rush 1980]
- 66000 Da (after removal of carbohydrate residues, SDS-PAGE); Equus caballus [Wierdl 2000]
- 70000-75000 Da (SDS-PAGE, recombinant enzyme); Homo sapiens [Nachon 2002]
- 72600 Da (monomeric butyrylcholinesterase I, gel filtration); Oryctolagus cuniculus [Rush 1980]
- 74000 Da (1 * 74000, SDS-PAGE); Platyrrhini [Bhanumathy 1998]
- 77300 Da (4 * 77300, SDS-PAGE); Equus caballus [Main 1972]
- 78300 Da (monomeric butyrylcholinesterase II, gel filtration); Oryctolagus cuniculus [Rush 1980]
- 84000 Da (PAGE, monomeric form); Columba livia, Alectoris rufa [Khattab 1993]
- 85000 Da (4 * 85000, SDS-PAGE); Homo sapiens [Saxena 2008]
- 85000 Da (4 * 85000, determination of structural basis for tetramer formation, overview); Homo sapiens [Ngamelue 2007]
- 85000 Da (native enzyme, SDS-PAGE); Homo sapiens [Nachon 2002]
- 85000 Da (x * 85000, SDS-PAGE); Homo sapiens [Mehrani 2004]
- 95000 Da (2 * 95000, SDS-PAGE); Equus caballus [Wierdl 2000]

pH optimum:
- 6 (assay at); Mus musculus [Ko 2007]
- 6.8 (assay at); Equus caballus, Homo sapiens [Fogle 2016, Macdonald 2017]
- 7 ((+)-cocaine); Homo sapiens [Sun 2001]
- 7 (assay at); Lumbricus terrestris, Lumbricus castaneus, Aporrectodea nocturna, Aporrectodea caliginosa, Aporrectodea rosea, Equus caballus, Homo sapiens, Palaemon serratus, Bos taurus [Rault 2007, Chiou 2007, Chiou 2008, Mikami 2008, Frasco 2008, Dafferner 2017, Yang 2017, Lockridge 2018]
- 7-8; Homo sapiens [Mehrani 2004]
- 7-8 (assay at); Homo sapiens [Masson 2007]
- 7.2; Rattus norvegicus [Yildiz 2004]
- 7.2 (assay at); Homo sapiens [Kamal 2007, Bromberg 2008, Pope 2015]
- 7.3 (assay at); Homo sapiens [Elsinghorst 2009]
- 7.4 (assay at); Homo sapiens, Eisenia andrei, Mus musculus, Parophrys vetulus, Pleuronichthys verticalis, Rattus norvegicus, Sus scrofa, Dugesia japonica, Oryza sativa, Gambusia yucatana, Sparus aurata, Bos taurus [Schallreuter 2007, Caselli 2006a, Caselli 2006b, Bartling 2007, Bosak 2008, Decker 2008, Rodriguez-Fuentes 2008, Jia 2008, Carolan 2008, Worek 2008, Gholivand 2008, Katalinic 2010, Shenouda 2009, Hagstrom 2017, Alkanaimsh 2019, Corbin 2018, Rodriguez-Fuentes 2016, Kim 2018, Albendin 2017, Ferre 2018, Zorbaz 2018]
- 7.5 (assay at); Homo sapiens, Equus caballus, Todarodes pacificus, Berryteuthis magister [Ahmed 2008, Debord 2009, Nakayama 2017, Terali 2018, Rozengart 2017]
- 7.5-8; Gallotia galloti [Sanchez-Hernandez 2002]
- 7.5-8 (optimum reactivity for hydrolysis of butyrylcholine as substrate); Pseudomonas aeruginosa [Nagasawa 1976]
- 7.6; Pseudopleuronectes yokohamae [Jung 2007]
- 7.6 (25°C, soluble enzyme); Equus caballus [Kovacs 1982]
- 7.6 (assay at); Pecten jacobaeus, Homo sapiens [Stefano 2008, Grigoryan 2008b, Altaf 2018]
- 7.8 (assay at); Potamopyrgus antipodarum, Valvata piscinalis [Gagnaire 2008]
- 8; Solanum melongena, Homo sapiens [Fluck 1975, Masson 2004a]

References:
[Main 1972] Main, A.R.; Tarkan, E.; Aull, J.L.; Soucie, W.G. Purification of horse serum cholinesterase by preparative polyacrylamide gel electrophoresis (1972), J. Biol. Chem., 247, 566-571.
[Lee 1973] Lee, J.C.; Harpst, J.A. Physical properties and subunit structure of butyrylcholinesterase from horse serum (1973), Biochemistry, 12, 1622-1630.
[Fluck 1975] Fluck, R.A.; Jaffe, M.J. Cholinesterase from plant tissues. VI. Preliminary characterization of the enzyme from Solanum melongena L. and Zea mays L. (1975), Biochim. Biophys. Acta, 410, 130-134.
[Nagasawa 1976] Nagasawa, T.; Sugisaki, H.; Tani, Y.; Ogata, K. Purification and characterization of butyrylcholine-hydrolyzing enzyme from Pseudomonas polycolor (1976), Biochim. Biophys. Acta, 429, 817-827.
[Lockridge 1978] Lockridge, O.; La Du, B.N. Comparison of atypical and usual human serum cholinesterase (1978), J. Biol. Chem., 253, 361-366.
[Saeed 1980] Saeed, A.; De Boeck, St.; Debruyne, I.; Wouters, J.; Stockx, J. Hen's egg yolk cholinesterase (1980), Biochim. Biophys. Acta, 614, 389-399.
[Rush 1980] Rush, R.S.; Main, A.R.; Miller, S.K.; Kilpatrick, B.F. Resolution and purification of two monomeric butyrylcholinesterases from rabbit liver (1980), J. Biol. Chem., 255, 7155-7160.
[Brown 1981] Brown, S.S.; Kalow, W.; Pilz, W.; Whittaker, M.; Woronick, C.L. The plasma cholinesterase: a new perspective (1981), Adv. Clin. Chem., 22, 1-123.
[Kovacs 1982] Kovacs, K.; Szajani, B.; Boross, L. Preparation and properties of a novel immobilized cholinesterase (1982), J. Appl. Biochem., 4, 11-18.
[Treskatis 1992] Treskatis, S.; Ebert, C.; Layer, P.G. Butyrylcholinesterase from chicken brain is smaller than that from serum: its purification, glycosylation, and membrane association (1992), J. Neurochem., 58, 2236-2247.
[Khattab 1993] Khattab, A.D.; Walker, C.H.; Mackness M.I.; Saphir, P.W. Purification and immunological characterization of pigeon serum butyrylcholinesterase (1993), Biochem. Pharmacol., 45, 991-998.
[Cokugras 1993] Cokugras, A.N.; Tezcan, F. Sheep brain pseudocholinesterase: inhibition kinetics of the partially purified enzyme by some substrate analogues (1993), Chem. Biol. Interact., 87, 259-264.
[Primo-Parmo 1997] Primo-Parmo, S.L.; Lightstone, H.; La Du, B.N. Characterization of an unstable variant (BChE115D) of human butyrylcholinesterase (1997), Pharmacogenetics, 7, 27-34.
[Bhanumathy 1998] Bhanumathy, C.D.; Rao, R.V.; Balasubramanian, A.S. Serum butyrylcholinesterase of non-human primate shows amine sensitive aryl acyl amidase and metallopeptidase activities and characteristics similar to those of the human serum enzyme (1998), Indian J. Biochem. Biophys., 35, 148-156.
[Weingand-Ziade 2001] Weingand-Ziade, A.; Ribes, F.; Renault, F.; Masson, P. Pressure- and heat-induced inactivation of butyrylcholinesterase: evidence for multiple intermediates and the remnant inactivation process (2001), Biochem. J., 356, 487-493.
[Wierdl 2000] Wierdl, M.; Morton, C.L.; Danks, M.K.; Potter, P.M. Isolation and characterization of a cDNA encoding a horse liver butyrylcholinesterase: evidence for CPT-11 drug activation (2000), Biochem. Pharmacol., 59, 773-781.
[Boeck 2002] Boeck, A.T.; Schopfer, L.M.; Lockridge, O. DNA sequence of butyrylcholinesterase from the rat: expression of the protein and characterization of the properties of rat butyrylcholinesterase (2002), Biochem. Pharmacol., 63, 2101-2110.
[Masson 2001] Masson, P.; Xie, W.; Froment, M.T.; Lockridge, O. Effects of mutations of active site residues and amino acids interacting with the W loop on substrate activation of butyrylcholinesterase (2001), Biochim. Biophys. Acta, 1544, 166-176.
[Masson 2002] Masson, P.; Froment, M.T.; Fort, S.; Ribes, F.; Bec, N.; Balny, C.; Schopfer, L.M. Butyrylcholinesterase-catalyzed hydrolysis of N-methylindoxyl acetate: analysis of volume changes upon reaction and hysteretic behavior (2002), Biochim. Biophys. Acta, 1597, 229-243.
[Sanchez-Hernandez 2002] Sanchez-Hernandez, J.C.; Sanchez, B.M. Lizard cholinesterases as biomarkers of pesticide exposure: Enzymological characterization (2002), Environ. Toxicol. Chem., 21, 2319-2325.
[Nachon 2002] Nachon, F.; Nicolet, Y.; Viguie, N.; Masson, P.; Fontecilla-Camps, J.C.; Lockridge, O. Engineering of a monomeric and low-glycosylated form of human butyrylcholinesterase: expression, purification, characterization and crystallization (2002), Eur. J. Biochem., 269, 630-637.
[Masson 2003] Masson, P.; Nachon, F.; Bartels, C.F.; Froment, M.T.; Ribes, F.; Matthews, C.; Lockridge, O. High activity of human butyrylcholinesterase at low pH in the presence of excess butyrylthiocholine (2003), Eur. J. Biochem., 270, 315-324.
[Saxena 2003] Saxena, A.; Fedorko, J.M.; Vinayaka, C.R.; Medhekar, R.; Radic, Z.; Taylor, P.; Lockridge, O.; Doctor, B.P. Aromatic amino-acid residues at the active and peripheral anionic sites control the binding of E2020 (Aricept) to cholinesterases (2003), Eur. J. Biochem., 270, 4447-4458.
[Masson 2004a] Masson, P.; Goldstein, B.N.; Debouzy, J.C.; Froment, M.T.; Lockridge, O.; Schopfer, L.M. Damped oscillatory hysteretic behaviour of butyrylcholinesterase with benzoylcholine as substrate (2004), Eur. J. Biochem., 271, 220-234.
[Sun 2001] Sun, H.; El Yazal, J.; Lockridge, O.; Schopfer, L.M.; Brimijoin, S.; Pang, Y.P. Predicted Michaelis-Menten complexes of cocaine-butyrylcholinesterase. Engineering effective butyrylcholinesterase mutants for cocaine detoxication (2001), J. Biol. Chem., 276, 9330-9336.
[Altamirano 2000] Altamirano, C.V.; Bartels, C.F.; Lockridge, O. The butyrylcholinesterase K-variant shows similar cellular protein turnover and quaternary interaction to the wild-type enzyme (2000), J. Neurochem., 74, 869-877.
[Sun 2002] Sun, H.; Pang, Y.P.; Lockridge, O.; Brimijoin, S. Re-engineering butyrylcholinesterase as a cocaine hydrolase (2002), Mol. Pharmacol., 62, 220-224.
[Garcia-Ayllon 2001] Garcia-Ayllon, M.S.; Saez-Valero, J.; Munoz-Delgado, E.; Vidal, C.J. Identification of hybrid cholinesterase forms consisting of acetyl- and butyrylcholinesterase subunits in human glioma (2001), Neuroscience, 107, 199-208.
[Yildiz 2004] Yildiz, O.; Bodur, E.; Cokugras, A.N.; Ozer, N. Partial purification and characterization of soluble isoform of butyrylcholinesterase from rat intestine (2004), Protein J., 23, 143-151.
[Mehrani 2004] Mehrani, H. Simplified procedures for purification and stabilization of human plasma butyrylcholinesterase (2004), Proc. Biochem., 39, 877-882.
[Ngamelue 2007] Ngamelue, M.N.; Homma, K.; Lockridge, O.; Asojo, O.A. Crystallization and X-ray structure of full-length recombinant human butyrylcholinesterase (2007), Acta Crystallogr. Sect. F, 63, 723-727.
[Schallreuter 2007] Schallreuter, K.U.; Gibbons, N.C.; Elwary, S.M.; Parkin, S.M.; Wood, J.M. Calcium-activated butyrylcholinesterase in human skin protects acetylcholinesterase against suicide inhibition by neurotoxic organophosphates (2007), Biochem. Biophys. Res. Commun., 355, 1069-1074.
[Masson 2007] Masson, P.; Froment, M.; Gillon, E.; Nachon, F.; Darvesh, S.; Schopfer, L.M. Kinetic analysis of butyrylcholinesterase-catalyzed hydrolysis of acetanilides (2007), Biochim. Biophys. Acta, 1774, 1139-1147.
[Montenegro 2008] Montenegro, M.F.; Moral-Naranjo, M.T.; de la Cadena, M.P.; Campoy, F.J.; Munoz-Delgado, E.; Vidal, C.J. Human butyrylcholinesterase components differ in aryl acylamidase activity (2008), Biol. Chem., 389, 425-432.
[Gagnaire 2008] Gagnaire, B.; Geffard, O.; Xuereb, B.; Margoum, C.; Garric, J. Cholinesterase activities as potential biomarkers: Characterization in two freshwater snails, Potamopyrgus antipodarum (Mollusca, Hydrobiidae, Smith 1889) and Valvata piscinalis (Mollusca, Valvatidae, Mueller 1774) (2008), Chemosphere, 71, 553-560.
[Rault 2007] Rault, M.; Mazzia, C.; Capowiez, Y. Tissue distribution and characterization of cholinesterase activity in six earthworm species (2007), Comp. Biochem. Physiol. B, 147B, 340-346.
[Caselli 2006a] Caselli, F.; Gastaldi, L.; Gambi, N.; Fabbri, E. In vitro characterization of cholinesterases in the earthworm Eisenia andrei (2006), Comp. Biochem. Physiol. C, 143, 416-421.
[Caselli 2006b] Caselli, F.; Gastaldi, L.; Gambi, N.; Fabbri, E. In vitro characterization of cholinesterases in the earthworm Eisenia andrei (2006), Comp. Biochem. Physiol. C, 143C, 416-421.
[Chiou 2007] Chiou, S.Y.; Wu, Y.G.; Lin, Y.F.; Lin, L.Y.; Lin, G. Substrate activation of butyrylcholinesterase and substrate inhibition of acetylcholinesterase by 3,3-dimethylbutyl-N-n-butylcarbamate and 2-trimethylsilyl-ethyl-N-n-butylcarbamate (2007), J. Biochem. Mol. Toxicol., 21, 24-31.
[Ko 2007] Ko, S.O.; Kim, T.H.; Lee, H.K.; Lee, J.C.; Cho, E.S. Temporospatial localization of acetylcholinesterase activity in the dental epithelium during mouse tooth development (2007), Life Sci., 81, 1235-1240.
[Jung 2007] Jung, J.H.; Addison, R.F.; Shim, W.J. Characterization of cholinesterases in marbled sole, Limanda yokohamae, and their inhibition in vitro by the fungicide iprobenfos (2007), Mar. Environ. Res., 63, 471-478.
[Kamal 2007] Kamal, M.A.; Klein, P.; Luo, W.; Li, Y.; Holloway, H.W.; Tweedie, D.; Greig, N.H. Kinetics of human serum butyrylcholinesterase inhibition by a novel experimental alzheimer therapeutic, dihydrobenzodioxepine cymserine (2007), Neurochem. Res., 33, 745-753.
[Stefano 2008] Stefano, B.; Ilaria, C.; Silvano, F. Cholinesterase activities in the scallop Pecten jacobaeus: characterization and effects of exposure to aquatic contaminants (2008), Sci. Total Environ., 392, 99-109.
[Bartling 2007] Bartling, A.; Worek, F.; Szinicz, L.; Thiermann, H. Enzyme-kinetic investigation of different sarin analogues reacting with human acetylcholinesterase and butyrylcholinesterase (2007), Toxicology, 233, 166-172.
[Chiou 2008] Chiou, S.Y.; Wu, Y.G.; Lin, G. Activation mechanisms of butyrylcholinesterase by 2,4,6-trinitrotoluene, 3,3-dimethylbutyl-N-n-butylcarbamate, and 2-trimethylsilyl-ethyl-N-n-butylcarbamate (2008), Appl. Biochem. Biotechnol., 150, 337-344.
[Bosak 2008] Bosak, A.; Gazic, I.; Vinkovic, V.; Kovarik, Z. Amino acid residues involved in stereoselective inhibition of cholinesterases with bambuterol (2008), Arch. Biochem. Biophys., 471, 72-76.
[Bromberg 2008] Bromberg, A.; Marx, S.; Frishman, G. Kinetic study of the thermal inactivation of cholinesterase enzymes immobilized in solid matrices (2008), Biochim. Biophys. Acta, 1784, 961-966.
[Decker 2008] Decker, M.; Kraus, B.; Heilmann, J. Design, synthesis and pharmacological evaluation of hybrid molecules out of quinazolinimines and lipoic acid lead to highly potent and selective butyrylcholinesterase inhibitors with antioxidant properties (2008), Bioorg. Med. Chem., 16, 4252-4261.
[Masson 2008] Masson, P.; Nachon, F.; Broomfield, C.A.; Lenz, D.E.; Verdier, L.; Schopfer, L.M.; Lockridge, O. A collaborative endeavor to design cholinesterase-based catalytic scavengers against toxic organophosphorus esters (2008), Chem. Biol. Interact., 175, 273-280.
[Massoulie 2008] Massoulie, J.; Perrier, N.; Noureddine, H.; Liang, D.; Bon, S. Old and new questions about cholinesterases (2008), Chem. Biol. Interact., 175, 30-44.
[Li 2008] Li, H.; Tong, L.; Schopfer, L.M.; Masson, P.; Lockridge, O. Fast affinity purification coupled with mass spectrometry for identifying organophosphate labeled plasma butyrylcholinesterase (2008), Chem. Biol. Interact., 175, 68-72.
[Gao 2008] Gao, Y.; LaFleur, D.; Shah, R.; Zhao, Q.; Singh, M.; Brimijoin, S. An albumin-butyrylcholinesterase for cocaine toxicity and addiction: catalytic and pharmacokinetic properties (2008), Chem. Biol. Interact., 175, 83-87.
[Grigoryan 2008b] Grigoryan, H.A.; Hambardzumyan, A.A.; Mkrtchyan, M.V.; Topuzyan, V.O.; Halebyan, G.P.; Asatryan, R.S. alpha,beta -Dehydrophenylalanine choline esters, a new class of reversible inhibitors of human acetylcholinesterase and butyrylcholinesterase (2008), Chem. -Biol. Interact., 171, 108-116.
[Rodriguez-Fuentes 2008] Rodriguez-Fuentes, G.; Armstrong, J.; Schlenk, D. Characterization of muscle cholinesterases from two demersal flatfish collected near a municipal wastewater outfall in Southern California (2008), Ecotoxicol. Environ. Saf., 69, 466-471.
[Jia 2008] Jia, P.; Sheng, R.; Zhang, J.; Fang, L.; He, Q.; Yang, B.; Hu, Y. Design, synthesis and evaluation of galanthamine derivatives as acetylcholinesterase inhibitors (2008), Eur. J. Med. Chem., 44, 772-784.
[Liang 2009] Liang, D.; Blouet, J.P.; Borrega, F.; Bon, S.; Massoulie, J. Respective roles of the catalytic domains and C-terminal tail peptides in the oligomerization and secretory trafficking of human acetylcholinesterase and butyrylcholinesterase (2009), FEBS J., 276, 94-108.
[Ahmed 2008] Ahmed, M.; Batista, J.; Rocha, T.; Mazzanti, C.M.; Hassan, W.; Morsch, V.M.; Loro, V.L.; Thome, G.; Schetinger, M.R. Comparative study of the inhibitory effect of antidepressants on cholinesterase activity in Bungarus sindanus (krait) venom, human serum and rat striatum (2008), J. Enzyme Inhib. Med. Chem., 23, 912-917.
[Darvesh 2008] Darvesh, S.; Darvesh, K.V.; McDonald, R.S.; Mataija, D.; Walsh, R.; Mothana, S.; Lockridge, O.; Martin, E. Carbamates with differential mechanism of inhibition toward acetylcholinesterase and butyrylcholinesterase (2008), J. Med. Chem., 51, 4200-4212.
[Carolan 2008] Carolan, C.G.; Dillon, G.P.; Gaynor, J.M.; Reidy, S.; Ryder, S.A.; Khan, D.; Marquez, J.F.; Gilmer, J.F. Isosorbide-2-carbamate esters: potent and selective butyrylcholinesterase inhibitors (2008), J. Med. Chem., 51, 6400-6409.
[Mikami 2008] Mikami, L.R.; Wieseler, S.; Souza, R.L.; Schopfer, L.M.; Nachon, F.; Lockridge, O.; Chautard-Freire-Maia, E.A. Five new naturally occurring mutations of the BCHE gene and frequencies of 12 butyrylcholinesterase alleles in a Brazilian population (2008), Pharmacogenet. Genomics, 18, 213-218.
[Saxena 2008] Saxena, A.; Luo, C.; Doctor, B.P. Developing procedures for the large-scale purification of human serum butyrylcholinesterase (2008), Protein Expr. Purif., 61, 191-196.
[Worek 2008] Worek, F.; Aurbek, N.; Wetherell, J.; Pearce, P.; Mann, T.; Thiermann, H. Inhibition, reactivation and aging kinetics of highly toxic organophosphorus compounds: Pig versus minipig acetylcholinesterase (2008), Toxicology, 244, 35-41.
[Gholivand 2008] Gholivand, K.; Alizadehgan, A.M.; Mojahed, F.; Dehghan, G.; Mohammadirad, A.; Abdollahi, M. Some new carbacylamidophosphates as inhibitors of acetylcholinesterase and butyrylcholinesterase (2008), Z. Naturforsch. C, 63, 241-250.
[Debord 2009] Debord, J.; Harel, M.; Verneuil, B.; Bollinger, J.; Dantoine, T. Microcalorimetric study of the inhibition of butyrylcholinesterase by paraoxon (2009), Anal. Biochem., 389, 97-101.
[Katalinic 2010] Katalinic, M.; Rusak, G.; Domacinovic Barovic, J.; Sinko, G.; Jelic, D.; Antolovic, R.; Kovarik, Z. Structural aspects of flavonoids as inhibitors of human butyrylcholinesterase (2010), Eur. J. Med. Chem., 45, 186-192.
[Elsinghorst 2009] Elsinghorst, P.W.; Haertig, W.; Goldhammer, S.; Grosche, J.; Guetschow, M. A gorge-spanning, high-affinity cholinesterase inhibitor to explore beta-amyloid plaques (2009), Org. Biomol. Chem., 7, 3940-3946.
[Frasco 2008] Frasco, M.; Fournier, D.; Carvalho, F.; Guilhermino, L. Does mercury interact with the inhibitory effect of dichlorvos on Palaemon serratus (Crustacea: Decapoda) cholinesterase? (2008), Sci. Total Environ., 404, 88-93.
[Shenouda 2009] Shenouda, J.; Green, P.; Sultatos, L. An evaluation of the inhibition of human butyrylcholinesterase and acetylcholinesterase by the organophosphate chlorpyrifos oxon (2009), Toxicol. Appl. Pharmacol., 241, 135-142.
[Nachon 2011] Nachon, F.; Carletti, E.; Wandhammer, M.; Nicolet, Y.; Schopfer, L.; Masson, P.; Lockridge, O. X-ray crystallographic snapshots of reaction intermediates in the G117H mutant of human butyrylcholinesterase, a nerve agent target engineered into a catalytic bioscavenger (2011), Biochem. J., 434, 73-82.
[Masson 2012] Masson, P. Time-dependent kinetic complexities in cholinesterase-catalyzed reactions (2012), Biochemistry, 77, 1147-1161.
[Trovaslet 2013] Trovaslet, M.; Trapp, M.; Weik, M.; Nachon, F.; Masson, P.; Tehei, M.; Peters, J. Relation between dynamics, activity and thermal stability within the cholinesterase family (2013), Chem. Biol. Interact., 203, 14-18.
[Saxena 2018] Saxena, A.; Belinskaya, T.; Schopfer, L.M.; Lockridge, O. Characterization of butyrylcholinesterase from porcine milk (2018), Arch. Biochem. Biophys., 652, 38-49 .
[Hagstrom 2017] Hagstrom, D.; Hirokawa, H.; Zhang, L.; Radic, Z.; Taylor, P.; Collins, E.S. Planarian cholinesterase in vitro characterization of an evolutionarily ancient enzyme to study organophosphorus pesticide toxicity and reactivation (2017), Arch. Toxicol., 91, 2837-2847 .
[Alkanaimsh 2019] Alkanaimsh, S.; Corbin, J.; Kailemia, M.; Karuppanan, K.; Rodriguez, R.; Lebrilla, C.; McDonald, K.; Nandi, S. Purification and site-specific N-glycosylation analysis of human recombinant butyrylcholinesterase from Nicotiana benthamiana (2019), Biochem. Eng. J., 142, 58-67 .
[Pope 2015] Pope, C.; Uchea, C.; Flynn, N.; Poindexter, K.; Geng, L.; Brimijoin, W.S.; Hartson, S.; Ranjan, A.; Ramsey, J.D.; Liu, J. In vitro characterization of cationic copolymer-complexed recombinant human butyrylcholinesterase (2015), Biochem. Pharmacol., 98, 531-539 .
[Fogle 2016] Fogle, E.J.; Marlier, J.F.; Stillman, A.; Gao, X.; Rao, Y.; Robins, L.I. An investigation into the butyrylcholinesterase-catalyzed hydrolysis of formylthiocholine using heavy atom kinetic isotope effects (2016), Bioorg. Chem., 65, 57-60 .
[Nakayama 2017] Nakayama, K.; Schwans, J.P.; Sorin, E.J.; Tran, T.; Gonzalez, J.; Arteaga, E.; McCoy, S.; Alvarado, W. Synthesis, biochemical evaluation, and molecular modeling studies of aryl and arylalkyl di-n-butyl phosphates, effective butyrylcholinesterase inhibitors (2017), Bioorg. Med. Chem., 25, 3171-3181 .
[Corbin 2018] Corbin, J.M.; Kailemia, M.J.; Cadieux, C.L.; Alkanaimsh, S.; Karuppanan, K.; Rodriguez, R.L.; Lebrilla, C.B.; Cerasoli, D.M.; McDonald, K.A.; Nandi, S. Purification, characterization, and N-glycosylation of recombinant butyrylcholinesterase from transgenic rice cell suspension cultures (2018), Biotechnol. Bioeng., 115, 1301-1310 .
[Rodriguez-Fuentes 2016] Rodriguez-Fuentes, G.; Marin-Lopez, V.; Hernandez-Marquez, E. Cholinesterases in Gambusia yucatana biochemical characterization and its relationship with sex and total length (2016), Bull. Environ. Contam. Toxicol., 97, 776-780 .
[Dafferner 2017] Dafferner, A.J.; Lushchekina, S.; Masson, P.; Xiao, G.; Schopfer, L.M.; Lockridge, O. Characterization of butyrylcholinesterase in bovine serum (2017), Chem. Biol. Interact., 266, 17-27 .
[Kim 2018] Kim, K.; Yao, J.; Jin, Z.; Zheng, F.; Zhan, C.G. Kinetic characterization of cholinesterases and a therapeutically valuable cocaine hydrolase for their catalytic activities against heroin and its metabolite 6-monoacetylmorphine (2018), Chem. Biol. Interact., 293, 107-114 .
[Yang 2017] Yang, S.H.; Sun, Q.; Xiong, H.; Liu, S.Y.; Moosavi, B.; Yang, W.C.; Yang, G.F. Discovery of a butyrylcholinesterase-specific probe via a structure-based design strategy (2017), Chem. Commun. (Camb.), 53, 3952-3955 .
[Mennillo 2017] Mennillo, E.; Casu, V.; Tardelli, F.; De Marchi, L.; Freitas, R.; Pretti, C. Suitability of cholinesterase of polychaete Diopatra neapolitana as biomarker of exposure to pesticides In vitro characterization (2017), Comp. Biochem. Physiol. C, 191, 152-159 .
[Altaf 2018] Altaf, A.A.; Hamayun, M.; Lal, B.; Tahir, M.N.; Holder, A.A.; Badshah, A.; Crans, D.C. Ferrocene-based anilides synthesis, structural characterization and inhibition of butyrylcholinesterase (2018), Dalton Trans., 47, 11769-11781 .
[Albendin 2017] Albendin, G.; Arellano, J.M.; Manuel-Vez, M.P.; Sarasquete, C.; Arufe, M.I. Characterization and in vitro sensitivity of cholinesterases of gilthead seabream (Sparus aurata) to organophosphate pesticides (2017), Fish Physiol. Biochem., 43, 455-464 .
[Macdonald 2017] Macdonald, I.R.; Maxwell, S.P.; Reid, G.A.; Cash, M.K.; DeBay, D.R.; Darvesh, S. Quantification of butyrylcholinesterase activity as a sensitive and specific biomarker of Alzheimers disease (2017), J. Alzheimers Dis., 58, 491-505 .
[Lockridge 2018] Lockridge, O.; David, E.; Schopfer, L.M.; Masson, P.; Brazzolotto, X.; Nachon, F. Purification of recombinant human butyrylcholinesterase on Hupresin? (2018), J. Chromatogr. B, 1102-1103, 109-115 .
[Lee 2018] Lee, J.Y. Comparison of efficiency of purification (from human plasma) of a nerve agent adduct of butyrylcholinesterase between the affinity gel method and immunomagnetic separation (2018), J. Chromatogr. Sci., 56, 248-253 .
[Ferre 2018] Ferre, D.M.; Lentini, V.R.; Romano, R.R.; Luduena, H.R.; Jotallan, P.J.; Gorla, N.B.M. Reference values for acetyl and butyrylcholinesterases in cattle under actual management conditions, hepatic and renal function by application of chlorpyrifos (2018), J. Environ. Sci. Health B, 53, 191-198 .
[Terali 2018] Terali, K.; Dalmizrak, O.; Hoti, Q.; Ozer, N. Evaluation of the inhibitory effect of abamectin on mammalian butyrylcholinesterase enzyme kinetic and molecular docking studies (2018), J. Environ. Sci. Health B, 8, 1-6 .
[Rozengart 2017] Rozengart, E.; Yagodina, O.; Basova, N.; Saakov, V. Substrate-inhibitor specificity of cholinesterase and monoamine oxydase from optic ganglia of the pacific squid Todarodes pacificus and commander squid Berryteuthis magister (2017), J. Evol. Biochem. Physiol., 53, 111-122 .
[Zorbaz 2018] Zorbaz, T.; Malinak, D.; Marakovic, N.; Macek Hrvat, N.; Zandona, A.; Novotny, M.; Skarka, A.; Andrys, R.; Benkova, M.; Soukup, O.; Katalinic, M.; Kuca, K.; Kovarik, Z.; Musilek, K. Pyridinium oximes with ortho-positioned chlorine moiety exhibit improved physicochemical properties and efficient reactivation of human acetylcholinesterase inhibited by several nerve agents (2018), J. Med. Chem., 61, 10753-10766 .